Curated chemical-gene interactions, Comparative Toxicogenomics Database
Organism: Mesocricetus auratus

Interactions in context:
- NAT2 protein results in increased acetylation of the compound (PMID 15627487)

Compound: 4-bromoaniline (MeSH C023621)
